Organism: Homo sapiens

Regulation collected from pathway and interaction resources:
- KCNIP3 (Calsenilin) represses transcription of [this gene product] [ExTRI, SIGNOR; PMID 12667101, 15181011, 18507845, 21167062, 21660149]
- CREB1 (Cyclic AMP-responsive element-binding protein 1) induces transcription of [this gene product] [GEREDB, KEGG, RegNetwork, TRED, DoRothEA confidence A; PMID 19106229]
- IRF2BPL (Probable E3 ubiquitin-protein ligase IRF2BPL) represses transcription of [this gene product] [SIGNOR; PMID 17627301]
- Binding partners, no direction known: CREB3 [KEGG]

Intercellular roles and location: extracellular, intracellular, ligand, secreted

Target: PDYN
Identifier: P01213
Protein name: Proenkephalin-B